Zdhhc18 (MGI:MGI:3527792)
Organism: Mus musculus
Type: Gene Ontology causal activity model

Annotated activities:
- Zdhhc18 acts causally upstream of or within intracellular protein localization (primary input Dlg4) [PMID 15603741]
- Zdhhc18 has palmitoyltransferase activity; input Snap25 [PMID 15603741]
- Zdhhc18 has palmitoyltransferase activity; input Gap43 [PMID 15603741]
- Zdhhc18 has palmitoyltransferase activity; input Gnas [PMID 15603741]
- Zdhhc18 has palmitoyltransferase activity; input Lck [PMID 15603741]
- Zdhhc18 has palmitoyltransferase activity; input Dlg4 [PMID 15603741]
- Zdhhc18 has palmitoyltransferase activity; input Hras [PMID 15603741]